Ortholog: Straboviridae inhibitor of prohead protease Gp21, minor capsid protein
KEGG ortholog K26760
Symbol: inh

Pathways:
- Virion - Bacteriophages T4 and T7 (map03259)

Functional classification:
- KEGG Orthology (KO) > Brite Hierarchies > Viral protein families > Viral proteins
- Viral proteins > dsDNA viruses (phages) > Escherichia phage

References:
- Miller ES et al. Bacteriophage T4 genome. Microbiol Mol Biol Rev 67:86-156, table of contents (2003) PMID:12626685
